Pathway figure: Generalized schematic of checkpoint molecule structure and expression, and the balance between stimulatory and inhibitory signaling
Paper: Comparative Analysis of Immune Checkpoint Molecules and Their Potential Role in the Transmissible Tasmanian Devil Facial Tumor Disease. Andrew S. Flies, et al. Front Immunol. 2017;8:513. PMC5413580, F1
Automatic matches of the figure's words to Homo sapiens gene names (unchecked): CD86, CD28, APC, CD80, APCS, SIRPA, CD47, CD200, CD200R1, LAG3, CLEC4G, CEACAM1, HMGB1

Caption: Generalized schematic of checkpoint molecule structure and expression, and the balance between stimulatory and inhibitory signaling. (A) The net balance of inhibitory (−, blue) and stimulatory (+, red) signals regulates antitumor immune responses. The tumor microenvironment is dynamic and is molded by inhibitory and stimulatory signals both in the microenvironment and distant tissues (i.e., lymph nodes). Development of cytotoxic effector T cells and NK cells is regulated by the balance between inhibitory and stimulatory signaling, including both receptor:coreceptor interactions and cytokines. Both receptor and cytokine expression are also regulated by that balance of stimulatory and inhibitory signals, creating feedback loops that evolved to eliminate pathogens and cancer while simultaneously limiting collateral damage. (B) Expanded view of potential receptor:coreceptor interactions between T cells, NK cells, antigen-presenting cells (APCs), and tumor cells. The graphic here demonstrates some of the best characterized pathways, with a particular focus on T cell and NK cell interactions with tumor cells and APCs. Note that many of the ligands depicted here are expressed on several cell types and interactions with coreceptors and ligands can result in different functional outcomes depending on the cell types and microenvironment. For example, CD47 is expressed on all cells, but the pathway of primary interest for transmissible tumors is for the ability of tumor cell-expressed CD47 to inhibit phagocytosis via binding to SIRP-α on APCs. In addition to binding to SIRP-α, CD47 also binds to SIRP-β, SIRP-γ, THBS1, and THBS2, but we have only shown the CD47:SIRP-α interaction here to keep the figure relatively simple. Both V-domain Ig suppressor of T cell activation (VISTA) and B7-H4 have unknown coreceptors (labeled as “?” in the diagram) whose function has been studied using fusion proteins, but the genes for the coreceptors have yet to be identified.
